Pathway: LPS lipid A biosynthesis
Organism: Xylella fastidiosa (strain M23)

Class: Bacterial outer membrane biogenesis

Member: Bifunctional protein GlmU, gene glmU (XfasM23_0421), UniProt B2I874, EC 2.7.7.23, 2.3.1.157
  alpha-D-glucosamine 1-phosphate + acetyl-CoA = N-acetyl-alpha-D-glucosamine 1-phosphate + CoA + H(+) [RHEA:13725]
  N-acetyl-alpha-D-glucosamine 1-phosphate + UTP + H(+) = UDP-N-acetyl-alpha-D-glucosamine + diphosphate [RHEA:13509]
  Cofactors: Mg(2+)
  Location: Cytoplasm
  Function: Catalyzes the last two sequential reactions in the de novo biosynthetic pathway for UDP-N-acetylglucosamine (UDP-GlcNAc). The C-terminal domain catalyzes the transfer of acetyl group from acetyl coenzyme A to glucosamine-1-phosphate (GlcN-1-P) to produce N-acetylglucosamine-1-phosphate (GlcNAc-1-P), which is converted into UDP-GlcNAc by the transfer of uridine 5-monophosphate (from uridine 5-triphosphate), a reaction catalyzed by the N-terminal domain.
  Evidence for the pathway: by sequence model
Member: Lipid-A-disaccharide synthase, gene lpxB (XfasM23_0318), UniProt B2I7N8, EC 2.4.1.182
  a lipid X + a UDP-2-N,3-O-bis[(3R)-3-hydroxyacyl]-alpha-D-glucosamine = a lipid A disaccharide + UDP + H(+) [RHEA:67828]
  Evidence for the pathway: by sequence model
Member: UDP-3-O-acylglucosamine N-acyltransferase, gene lpxD (XfasM23_0321), UniProt B2I7P1, EC 2.3.1.191
  a UDP-3-O-[(3R)-3-hydroxyacyl]-alpha-D-glucosamine + a (3R)-hydroxyacyl-[ACP] = a UDP-2-N,3-O-bis[(3R)-3-hydroxyacyl]-alpha-D-glucosamine + holo-[ACP] + H(+) [RHEA:53836]
  Function: Catalyzes the N-acylation of UDP-3-O-acylglucosamine using 3-hydroxyacyl-ACP as the acyl donor. Is involved in the biosynthesis of lipid A, a phosphorylated glycolipid that anchors the lipopolysaccharide to the outer membrane of the cell.
  Evidence for the pathway: by sequence model
